MNXR135804: fatty-acid-CoA ligase (decanoate transport via vectoral Co-A coupling)

Reaction: decanoate (MNXM1043) [side 1] + ATP (MNXM3) [side 2] + CoA (MNXM727276) [side 2] = decanoyl-CoA (MNXM1092836) [side 2] + diphosphate (MNXM11) [side 2] + AMP (MNXM728294) [side 2]
Mass and charge balanced. Transport between compartments.
Compounds:
- decanoate (MNXM1043; chebi:27689), C10H19O2, charge -1, SMILES CCCCCCCCCC(=O)[O-]
- ATP (MNXM3; chebi:30616), C10H12N5O13P3, charge -4, SMILES NC1=NC=NC2=C1N=CN2[C@@H]1O[C@H](COP(=O)([O-])OP(=O)([O-])OP(=O)([O-])[O-])[C@@H](O)[C@H]1O
- CoA (MNXM727276; chebi:57287), C21H32N7O16P3S, charge -4, SMILES CC(C)(COP(=O)([O-])OP(=O)([O-])OC[C@H]1O[C@@H](N2C=NC3=C2N=CN=C3N)[C@H](O)[C@@H]1OP(=O)([O-])[O-])[C@@H](O)C(=O)NCCC(=O)NCCS
- decanoyl-CoA (MNXM1092836; chebi:61430), C31H50N7O17P3S, charge -4, SMILES CCCCCCCCCC(=O)SCCNC(=O)CCNC(=O)[C@H](O)C(C)(C)COP(=O)([O-])OP(=O)([O-])OC[C@H]1O[C@@H](N2C=NC3=C2N=CN=C3N)[C@H](O)[C@@H]1OP(=O)([O-])[O-]
- diphosphate (MNXM11; chebi:33019), HO7P2, charge -3, SMILES [H]OP(=O)([O-])OP(=O)([O-])[O-]
- AMP (MNXM728294; chebi:456215), C10H12N5O7P, charge -2, SMILES NC1=NC=NC2=C1N=CN2[C@@H]1O[C@H](COP(=O)([O-])[O-])[C@@H](O)[C@H]1O
EC numbers: 6.2.1.3 (long-chain-fatty-acid--CoA ligase)

The same reaction in each source database:
- ModelSEED rxn08448 (fatty-acid-CoA ligase (decanoate transport via vectoral Co-A coupling); FACOAL100t2pp): ATP [inside] + CoA [inside] + Decanoate [outside] = PPi [inside] + AMP [inside] + H+ [outside] + Decanoyl-CoA [inside]
